Organism: Homo sapiens

Steps in order:

Step 1: PIEZO1 trimer passively transports cations across the plasma membrane according to their electrochemical gradients
Reaction: Ca2+ [extracellular region] + Na+ [extracellular region] + K+ [cytosol] => Ca2+ [cytosol] + K+ [extracellular region] + Na+ [cytosol]
Enzyme or catalyst: PIEZO1 trimer [plasma membrane], mechanosensitive monoatomic cation channel activity
PIEZO1 is a non-selective cation channel that passively transports Ca2+, K+, Mg2+, and Na+ ions across the plasma membrane in response to mechanical force applied to the membrane (Albuisson et al. 2013, Andolfo et al. 2013, and inferred from the mouse homolog). In resting, polarized cells, opening of PIEZO1 channels initiates an influx of Ca2+ and Na+ ions and an efflux of K+ ions. PIEZO1 forms trimers with a central channel and three blades that protrude in the plane of the membrane (inferred from the mouse homolog). The PIEZO1 trimer is not flat in the plane of the membrane, but rather forms a dome (inferred from the mouse homolog). Application of force to the membrane opens the central channel of the PIEZO1 trimer, likely through lateral tension on the membrane that deforms the PIEZO1 dome (inferred from the mouse homolog). In mouse osteocytes, Piezo1 is colocalized with Gja1 (Connexin 43) at the plasma membrane and the colocalization increases as Piezo1 is stimulated by force (Zeng et al. 2022).
Where:
  PIEZO1 trimer = complex of 3 PIEZO1
Evidence (PubMed): 23695678, 36457052, 23479567
Leads to: step 15, step 5, step 17, step 19, step 22, step 2
Leads on, in another pathway, to: Pannexin1 (PANX1) channel in a complex with P2RX7 transports ATP from the cytosol to the extracellular region; PTPN1 (PTP1B) dephosphorylates tyrosine-24 of ANXA2 (Annexin-2); CaV3.2 (CACNA1H:CACNA2D1:CACNB1,2,3:CACNG7) transports calcium from the extracellular region to the cytosol; Activation of AKT1 by shear stress in osteocytes; p-S26-ANXA2 binds integrin alpha5:beta1 at the plasma membrane

Step 2: Calcium binds calmodulin
Reaction: 4 Ca2+ + CALM1 => CALM1:4xCa2+
Location: cytosol
Upon increase in calcium concentration, calmodulin (CaM) is activated by binding to four calcium ions (Crouch and Klee 1980).
Where:
  CALM1:4xCa2+ = complex of 4 Ca2+, CALM1
Evidence (PubMed): 7407067
Follows, from another pathway: Transport of Ca++ from platelet dense tubular system to cytoplasm; Calcium influx via CRAC; IP3R:I(1,4,5)P3 tetramer transports Ca2+ from ER lumen to cytosol; Calcium Influx via TRPC1
Leads to: step 3
Leads on, in another pathway, to: Activation of Calcineurin; Calmodulin binds CAMK4; Calcineurin binds NFATC1,2,3; Activated calmodulin binds ADCY1,ADCY8; MYLK (MLCK) Active Calmodulin Binding; eNOS:Caveolin-1 complex binds to CaM; Calmodulin activates Cam-PDE 1; CaMKII binds activated calmodulin; GRK2 binds CALM1:4Ca2+; Activation of RasGRF; Inactive catalytic PP2B is activated by the binding of calmodulin

Step 3: TRPV4 tetramer binds CALM1:Ca2+ (calmodulin:Ca2+)
Reaction: 4 CALM1:4xCa2+ [cytosol] + TRPV4 tetramer [plasma membrane] => TRPV4 tetramer:CALM1:Ca2+ [plasma membrane]
Calmodulin (CALM1) in a complex with Ca2+ binds a domain in the C-terminal region of each TRPV4 monomer in the TRPV4 tetramer (Strotmann et al. 2003, 2010). CALM1:Ca2+ potentiates the calcium channel activity of TRPV4 (Strotmann et al. 2003, 2010)
Where:
  TRPV4 tetramer = complex of 4 TRPV4
  TRPV4 tetramer:CALM1:Ca2+ = complex of 4 CALM1:4xCa2+, TRPV4 tetramer
Evidence (PubMed): 12724311, 20485495
Leads to: step 4

Step 4: TRPV4 tetramer:CALM1:Ca2+ transports calcium ions (Ca2+) from the extracellular region to the cytosol
Reaction: Ca2+ [extracellular region] => Ca2+ [cytosol]
Enzyme or catalyst: TRPV4 tetramer:CALM1:Ca2+ [plasma membrane], calcium channel activity (active unit: TRPV4)
TRPV4 channels transport calcium ions across the plasma membrane (Strotmann et al. 2003, Nikolaev et al. 2019, and inferred from mouse and bovine homologs). Evidence from mice lacking Trpv4 indicates that Trpv4 is required for vasodilation in response to shear stress (Hartmannsgruber et al. 2007, Loot et al. 2008). TRPV4 channels are not directly activated by membrane stretch (Nikolaev et al. 2019) so the effect of shear stress appears to be indirect and TRPV4 acts downstream of the initial calcium influx caused by PIEZO1 channels to produce the sustained influx of calcium observed in response to shear stress (Swain and Liddle 2021). Calcium potentiates the calcium channel activity of TRPV4 through interaction between TRPV4 and Ca2+:calmodulin (Strotmann et al. 2003, 2010).
Evidence (PubMed): 18682435, 33298523, 31722978, 17786199, 12724311, 20485495
Leads to: step 15, step 5, step 17, step 19, step 22, step 2

Step 5: Secretion of ADM (Adrenomedullin)
Reaction: ADM(95-146) [secretory granule lumen] => ADM(95-146) [extracellular region]
Positive regulators: Ca2+ [cytosol]
Stimulation of the mechanosensitive cation channel PIEZO1 by laminar flow shear stress causes an influx of Ca2+ that activates secretion of Adrenomedullin (AM) by endothelial cells (Iring et al. 2019, and inferred from bovine pulmonary endothelial cells in Dschietzig et al. 2001). Shear stress also increases the steady state level of AM mRNA in endothelial cells (Chun et al. 1997).
Evidence (PubMed): 11708807, 9180632, 31205027
Leads to: step 6

Step 6: ADM (Adrenomedullin) binds CALCRL:RAMP2
Reaction: ADM(95-146) [extracellular region] + CALCRL:RAMP2 [plasma membrane] => ADM:CALCRL:RAMP2 [plasma membrane]
Adrenomedullin (ADM) binds the heterodimeric receptor CALCRL:RAMP2 at the extracellular face of the plasma membrane (McLatchie et al. 1998, Fraser et al. 1999) Secretion of Adrenomedullin (ADM) increases in response to laminar flow shear stress and ADM signals via its receptor, CALCRL:RAMP2, and associated G protein alpha subunit, G(s), to activate NO production by NOS3 (eNOS) (Iring et al. 2019).
Where:
  CALCRL:RAMP2 = complex of CALCRL, RAMP2
  ADM:CALCRL:RAMP2 = complex of ADM(95-146), CALCRL:RAMP2
Evidence (PubMed): 9620797, 10347248, 31205027
Leads to: step 7

Step 7: ADM:CALCRL:RAMP2 binds G(s):GDP:Gbeta:Ggamma heterotrimer
Reaction: ADM:CALCRL:RAMP2 + G-alpha(s):GDP:G-beta:G-gamma => ADM:CALCLR:RAMP2:G-alpha(s):GDP:G-beta:G-gamma
Location: plasma membrane
The CALCRL:RAMP2 receptor bound to ADM binds the Gs alpha subunit of the heterotrimeric G protein complex G alpha s:G beta:G gamma (Weston et al. 2016, Woolley et al. 2017, Inoue et al. 2019, Liang et al. 2020, RoehrKasse et al. 2020). Activation of the CALCLR:RAMP2 receptor (AM1 receptor) results in synthesis of cAMP and activation of CREB and ERK (Garelja et al. 2020).
Where:
  G-alpha(s):GDP:G-beta:G-gamma = complex of G alpha (s):GDP, G-beta:G-gamma (candidates)
  G alpha (s):GDP = complex of GNAS, GDP
  GNAS = any of GNAS2, GNAS1
  G-beta:G-gamma (candidates) = complex of G-protein gamma subunit, G-protein beta subunit
  G-protein gamma subunit = any of GNGT1, GNG13, GNG2, GNG3, GNG4, GNG5, GNG7, GNG8, GNGT2, GNG10, GNG11, GNG12
  G-protein beta subunit = any of GNB3, GNB4, GNB1, GNB2, GNB5
  ADM:CALCLR:RAMP2:G-alpha(s):GDP:G-beta:G-gamma = complex of ADM:CALCRL:RAMP2, G-alpha(s):GDP:G-beta:G-gamma
Evidence (PubMed): 28705698, 32487746, 32296767, 31160049, 32296766, 27566546
Leads to: step 8

Step 8: ADM:CALCRL:RAMP2:G-alpha(s):GDP:G-beta:G-gamma exchanges GDP for GTP
Reaction: GTP [cytosol] + ADM:CALCLR:RAMP2:G-alpha(s):GDP:G-beta:G-gamma [plasma membrane] => ADM:CALCRL:RAMP2:G-alpha(s):GTP:G-beta:G-gamma [plasma membrane] + GDP [cytosol]
The G-alpha(s) subunit in a complex with G-beta:G-gamma and the Adrenomedullin receptor complex (ADM:CALCRL:RAMP2) (Weston et al. 2016, Woolley et al. 2017) releases GDP, which is replaced by GTP due to the high GTP:GDP ratio in cells (Echeverria et al. 2000, Brito et al. 2002, Jeong and Chung 2023)
Where:
  ADM:CALCRL:RAMP2:G-alpha(s):GTP:G-beta:G-gamma = complex of ADM:CALCRL:RAMP2, G-alpha(s):GTP:G-beta:G-gamma
  G-alpha(s):GTP:G-beta:G-gamma = complex of G-beta:G-gamma (candidates), Gs:GTP
  Gs:GTP = complex of GTP, GNAS
Evidence (PubMed): 28705698, 36835474, 11968001, 27566546, 10649434
Leads to: step 9

Step 9: ADM:CALCRL:RAMP2:G-alpha(s):GTP:G-beta:G-gamma dissociates
Reaction: ADM:CALCRL:RAMP2:G-alpha(s):GTP:G-beta:G-gamma => G-beta:G-gamma (candidates) + ADM:CALCRL:RAMP2 + Gs:GTP
Location: plasma membrane
After binding GTP, G-alpha(s) dissociates from the G-beta:G-gamma subcomplex (Inoue et al. 2019, Ahn et al. 2023) and binds adenylate cyclase, thereby activating production of cAMP.
Evidence (PubMed): 37128611, 31160049
Leads to: step 10

Step 10: G alpha (s) activates adenylate cyclase
Reaction: Gs:GTP + Adenylate cyclase (Mg2+ cofactor) => Gs-activated adenylate cyclase
Location: plasma membrane
Enzyme or catalyst: Gs:GTP, adenylate cyclase activator activity (active unit: GNAS)
G(s)-alpha:GTP binds to inactive adenylate cyclase, causing a conformational transition in adenylate cyclase exposing the catalytic site and activating it.
Where:
  Adenylate cyclase (Mg2+ cofactor) = complex of 2 Mg2+, Adenylate cyclase
  Adenylate cyclase = any of ADCY2, ADCY3, ADCY4, ADCY6, ADCY7, ADCY9, ADCY1, ADCY5, ADCY8
  Gs-activated adenylate cyclase = complex of Gs:GTP, Adenylate cyclase (Mg2+ cofactor)
Evidence (PubMed): 9417641, 12058044
Follows, from another pathway: Dissociation of the Prostacyclin receptor:Gs complex; Heterotrimeric G(s) complex dissociates; ADORA2B:Ade-Rib:GsGTP dissociates; Glucagon:GCGR mediates GTP-GDP exchange; The Ligand:GPCR:Gs complex dissociates
Leads to: step 11
Leads on, in another pathway, to: Adenylate cyclase converts ATP to 3',5'-cyclic AMP (cAMP) and pyrophosphate

Step 11: ATP => 3',5'-cyclic AMP + diphosphate
Reaction: ATP => cAMP + PPi
Location: cytosol
Enzyme or catalyst: Gs-activated adenylate cyclase [plasma membrane], adenylate cyclase activity (active unit: Adenylate cyclase) (EC 4.6.1.1)
Activated adenylate cyclase associated with the plasma membrane catalyzes the reaction of cytosolic ATP to form 3',5'-cyclicAMP and pyrophosphate (Martin et al. 1987).
Where:
  cAMP = 3',5'-cyclic AMP(1-)
Evidence (PubMed): 3104109
Leads to: step 12
Leads on, in another pathway, to: cAMP hydrolysis by PDE4B; Activation of EPACs by cAMP; cAMP hydrolysis by Cam-PDE 1; PDE4A,C,D hydrolyse cAMP

Step 12: cAMP binds PKA tetramer
Reaction: 4 cAMP + PKA tetramer => PKA tetramer:4xcAMP
Location: cytosol
Protein kinase A (PKA) regulatory subunit isoforms differ in their tissue specificity and functional characteristics. The isoform activated in response to glucagon signaling is not known.
PKA kinase is a tetramer of two regulatory and two catalytic subunits. The regulatory subunits block the activity of the catalytic subunits.
cAMP binds the regulatory subunits, which leads to dissociation of the tetramer into two active dimers made up of a regulatory and a catalytic subunit.
Where:
  PKA tetramer = complex of 2 PKA regulatory subunit, 2 PRKACA,PRKACB,PRKACG
  PKA regulatory subunit = any of PRKAR1A, PRKAR1B, PRKAR2A, PRKAR2B
  PRKACA,PRKACB,PRKACG = any of PRKACA, PRKACB, PRKACG
  PKA tetramer:4xcAMP = complex of 4 cAMP, PKA tetramer
Evidence (PubMed): 16407073
Follows, from another pathway: Adenylate cyclase produces cAMP; Adenylate cyclase converts ATP to 3',5'-cyclic AMP (cAMP) and pyrophosphate
Leads to: step 13

Step 13: cAMP induces dissociation of inactive PKA tetramers
Reaction: PKA tetramer:4xcAMP => 2 PRKACA,PRKACB,PRKACG + cAMP:PKA regulatory subunit
Location: cytosol
Enzyme or catalyst: PKA tetramer:4xcAMP, cAMP binding (active unit: PKA regulatory subunit)
The protein kinase A (PKA) regulatory subunit isoforms differ in their tissue specificity and functional characteristics. The specific isoform activated in response to glucagon signaling is not known. The PKA kinase is a tetramer of two regulatory and two catalytic subunits. The regulatory subunits block the catalytic subunits. Binding of cAMP to the regulatory subunit triggers dissociation of the tetramer into two active dimers made up of a regulatory and a catalytic subunit.
Where:
  cAMP:PKA regulatory subunit = complex of 2 PKA regulatory subunit, 4 cAMP
Evidence (PubMed): 16407073
Leads to: step 14
Leads on, in another pathway, to: hormone-sensitive lipase (HSL) + 2 ATP -> phosphorylated HSL + 2 ADP; Phosphorylation of Aquaporin-2 by Protein Kinase A (PKA); Phosphorylation of pChREBP (Thr 653) at Ser(196) by PKA; PKA tetramer:cAMP phosphorylates PF2K-Pase; PKA catalytic subunit translocates to the nucleus

Step 14: PKA phosphorylates NOS3 (eNOS) on serine-633
Reaction: palmitoylated, myristoylated eNOS dimer [plasma membrane] + 2 ATP [cytosol] => 2 ADP [cytosol] + p-S633-eNOS dimer [plasma membrane]
Enzyme or catalyst: PRKACA,PRKACB,PRKACG [cytosol], cAMP-dependent protein kinase activity (active unit: PRKACA,PRKACB,PRKACG) (EC 2.7.11.11)
Protein kinase A (PKA) is activated by Adrenomedullin signaling in response to laminar flow shear stress and phosphorylates NOS3 (eNOS) on serine-633 (Iring et al. 2019, also inferred from bovine homologs in Boo et al. 2002). Gs (ADM signaling) and Gq/11 (ATP signaling) activate NOS3 activity additively (Iring et al. 2019), resulting in release of nitric oxide from endothelial cells that causes vasodilation.
Where:
  palmitoylated, myristoylated eNOS dimer = complex of 2 ferroheme, 2 FAD(3-), 2 FMN, Zn2+, 2 2xPalmC-MyrG-NOS3
  ferroheme = ferroheme b(2-)
  2xPalmC-MyrG-NOS3: with S-palmitoyl-L-cysteine at 15, S-palmitoyl-L-cysteine at 26, N-myristoylglycine at 2
  p-S633-eNOS dimer = complex of 2 ferroheme, 2 FAD(3-), 2 FMN, 2 BH4, 2 2xPalmC-MyrG-p-S633-NOS3, Zn2+
  BH4 = sapropterin
  2xPalmC-MyrG-p-S633-NOS3: with S-palmitoyl-L-cysteine at 15, S-palmitoyl-L-cysteine at 26, N-myristoylglycine at 2, O-phospho-L-serine at 633
Evidence (PubMed): 12384459, 31205027

Step 15: Pannexin-1 (PANX1) channel transports ATP from the cytosol to the extracellular region
Reaction: ATP [cytosol] => ATP [extracellular region]
Enzyme or catalyst: PANX1 heptamer [plasma membrane], monoatomic anion channel activity
Positive regulators: P2RY2:ATP [plasma membrane] | Ca2+ [cytosol]
The homoheptameric PANX1 (Pannexin-1) channel (Ruan et al. 2020, Zhang et al. 2021, Kuzuya et al. 2022) transports ATP from the cytosol to the extracellular region in response to mechanical stimuli such as membrane stretching (Bao et al. 2004). PANX1 channels are activated by calcium and also by extracellular ATP acting through the purinergic receptor P2RY2. Therefore, PANX1 may participate, through ATP-induced ATP release, in propagation of the intercellular calcium waves that are observed in response to mechanical stimulation (Locovei et al. 2006). Mechanical stimulation of PIEZO1 channels by laminar shear stress causes influx of calcium that activates release of ATP at least partly through PANX1 and possibly PANX2 channels (Wang et al. 2016).
Where:
  PANX1 heptamer = complex of 7 PANX1
  P2RY2:ATP = complex of ATP, P2RY2
Evidence (PubMed): 15304325, 35133866, 27797339, 16364313, 33947837, 32494015
Leads to: step 16
Leads on, in another pathway, to: ATP binds P2RX7 in P2RX7 trimer:PANX1 heptamer

Step 16: P2RY2 binds ATP
Reaction: ATP [extracellular region] + P2RY2 [plasma membrane] => P2RY2:ATP [plasma membrane]
The purinergic receptor P2RY2 (P2Y2, P2U) binds ATP (Erb et al. 1995, Nicholas et al. 1996) and activates signaling by the G protein alpha subunit Gq or G11 (Gq/11) (inferred from rabbit homologs in Murthy and Makhlouf 1998). Both P2RY2 and its associated G protein alpha subunit, Gq/G11, are required for elevated cytosolic Ca2+ and activation of nitric oxide synthase 3 (NOS3, eNOS) in response to shear stress (Wang et al. 2015, 2016). P2RY2 and Gq/11 may act through phospholipase C beta (PLCbeta) to activate NOS3.
Evidence (PubMed): 7876172, 27797339, 9468531, 26168216, 8700127
Leads to: step 15, step 17

Step 17: Phosphorylation of PDPK1 on serine-241
Reaction: PDPK1 + ATP => ADP + p-S241-PDPK1
Location: cytosol
Positive regulators: G-protein alpha (q/11) [plasma membrane] | P2RY2:ATP [plasma membrane] | Ca2+
Cytosolic calcium downstream of PIEZO1 and signaling through ATP:P2RY2 and Gq/11 activate the phosphorylation of PDPK1 (PDK1) on serine-241 (Jin et al. 2021). PDPK1 in vitro spontaneously auto-phosphorylates serine-241 (Gao and Harris 2006); however, which kinase acts in vivo is unknown. Full autophosphorylation of PDPK1 on serine-241 and threonine-513 occurs after PDPK1 has bound phosphatidylinositol-3,4,5-trisphosphate (PIP3) (Gao and Harris 2006); however, the activity of PI3K, a source of PIP3, is not required during activation of PDPK1 in response to shear flow (Jin et al. 2021)
Where:
  p-S241-PDPK1: with O-phospho-L-serine at 241
  G-protein alpha (q/11) = any of GNA11, GNAQ
Evidence (PubMed): 34499618, 16780920
Leads to: step 18

Step 18: PDPK1 (PDK1) phosphorylates PKN2 on threonine-816
Reaction: ATP + PKN2 => p-T816-PKN2 + ADP
Location: cytosol
Enzyme or catalyst: p-S241-PDPK1, protein serine/threonine kinase activity (EC 2.7.11.-)
Activated (phosphorylated) PDPK1 (PDK1) phosphorylates PKN2 (PRK2) on threonine-816 located in the activation loop (Balendran et al. 2000, Dettori et al. 2009, Jin et al. 2021). Threonine-958 of PKN2 may also be phosphorylated (Dettori et al. 2009). A hydrophobic motif in the C-terminal region of PKN2 interacts with the kinase domain of PDPK1 (Balendran et al. 2000, Dettori et al. 2009). Laminar flow stress on endothelial cells activates PDPK1 to phosphorylate PKN2, which then phosphorylates AKT1 on threonine-308 (Jin et al. 2021).
Where:
  p-T816-PKN2: with O-phospho-L-threonine at 816
Evidence (PubMed): 10764742, 34499618, 19723632
Leads to: step 29, step 31

Step 19: Ca2+ activates Calpain2 (m-Calpain)
Reaction: 7 Ca2+ [cytosol] + Calpain2 [cytosol] => Calpain2:Ca2+ [plasma membrane]
Calpain2 (m-Calpain, CAPN2:CAPNS) is a heterodimeric protease complex containing a large, catalytic subunit (CAPN2) and a small subunit (CAPNS) (Schád et al. 2002). Calpain2 is activated by millimolar concentrations of calcium ions in vitro and micromolar concentrations in vivo (reviewed in Zhang et al. 2017). Calpain2 binds several calcium ions (Hata et al. 2001, Hanna et al. 2008, inferred from the porcine homolog in Lin et al. 1997) and calcium bound to a negatively charged loop of CAPN2 is believed to cause a change in conformation that brings the subdomains of the catalytic center together (Strobl et al. 2000, Hata et al. 2001, Reverter et al. 2001, inferred from the rat homolog in Hosfield et al. 1999). The protease activity of Calpain2 is activated in endothelial cells during laminar flow shear stress (Miyazaki et al. 2007) and during turbulent flow shear stress (Miyazaki et al. 2010).
Where:
  Calpain2 = complex of CAPN2, calpain small subunits 1 and 2
  calpain small subunits 1 and 2 = any of CAPNS1, CAPNS2
  Calpain2:Ca2+ = complex of 7 Ca2+, CAPN2, CAPNS1,CAPNS2
  CAPNS1,CAPNS2 = any of CAPNS1, CAPNS2
Evidence (PubMed): 10601010, 10639123, 19020623, 11517928, 11470267, 28366876, 9228946, 19752040, 11853546, 17596297
Leads to: step 21, step 20

Step 20: Calpain2 (m-Calpain, CAPN2:CAPNS:Ca2+) cleaves VCL (Vinculin)
Reaction: VCL(1-1134) => Vinculin (VCL)
Location: cytosol
Enzyme or catalyst: Calpain2:Ca2+ [plasma membrane], calcium-dependent cysteine-type endopeptidase activity (active unit: CAPN2) (EC 3.4.22.53, 3.4.22.52, 3.4.22.54)
Calpain2 (m-Calpain, CAPN2:CAPNS:Ca2+) activated by cytosolic calcium in response to laminar flow shear stress (Miyazaki et al. 2007) or turbulent flow shear stress (Miyazaki et al. 2010) cleaves the cytoskeletal protein Vinculin (VCL) at an unknown site to produce a 95 kDa fragment.
Evidence (PubMed): 19752040, 17596297

Step 21: Calpain2 (m-Calpain) cleaves TLN1 (Talin-1)
Reaction: TLN1 => TLN1(1-433) + TLN1(434-2541)
Location: cytosol
Enzyme or catalyst: Calpain2:Ca2+ [plasma membrane], calcium-dependent cysteine-type endopeptidase activity (active unit: CAPN2) (EC 3.4.22.53, 3.4.22.52, 3.4.22.54)
Calpain2 cleaves TLN1 (Talin-1) between amino acid residues 433 and 434 (inferred from mouse homologs). Endothelial cells contain Calpain1 (mu-Calpain) and Calpain2 (m-Calpain) (Fujitani et al. 1997, Zhang et al. 2017). Endothelial Calpain2 is activated by calcium in response to laminar shear stress and cleaves TLN1 and VCL (Vinculin) (Miyazaki et al. 2007, 2010) of the cytoskeleton to alter the shape of the endothelial cell such that its long axis becomes parallel with the fluid flow.
Evidence (PubMed): 32848880, 28366876, 9213221, 19752040, 17596297

Step 22: MMP14 translocates from the Golgi membrane to the plasma membrane
Reaction: MMP14 [Golgi membrane] => MMP14 [plasma membrane]
Positive regulators: S1P [extracellular region] | Ca2+ [cytosol]
Matrix metalloprotease 14 (MMP14, MT1-MMP) is activated by translocation to the plasma membrane in response to laminar flow stress (wall shear stress) (inferred from mouse cells). The translocation is synergistically enhanced by calcium influx through PIEZO1 channels and sphingosine 1-phosphate (inferred from mouse cells). MMP14 plays a role in subsequent angiogenesis (inferred from mouse cells).
Where:
  S1P = sphingoid 1-phosphate(1-)

Step 23: Phosphorylation of KDR (VEGFR2) and FLT4 (VEGFR3) and PECAM1 in PECAM1:CDH5:KDR:FLT4:CTNNB1
Reaction: PECAM1:CDH5:KDR:FLT4:CTNNB1 [plasma membrane] + 6 ATP [cytosol] => 6 ADP [cytosol] + p-Y713-PECAM1:CDH5:p-Y801,Y1054,Y1175-KDR:p-Y1063,Y1230-FLT4:CTNNB1 [plasma membrane]
Enzyme or catalyst: p-Y420-FYN [cytosol], protein tyrosine kinase activity (EC 2.7.10.2)
Both KDR (VEGFR2) and FLT4 (VEGFR3) bind CDH5 (VE-cadherin) and are located in a mechanosensory complex with CDH5, PECAM1, and CTNNB1 (beta-catenin) on the plasma membrane between adjacent endothelial cells (Coon et al. 2015). KDR (Tzima t al. 2005), FLT4, (Coon et al. 2015) and PECAM1 (Chiu et al. 2008, and inferred from the bovine homolog) are rapidly phosphorylated in response to laminar shear flow across endothelial cells. The order of phosphorylations and the responsible kinases are uncertain, though SRC family kinases seem to be required and both FYN (Chiu et al. 2008) and SRC (inferred from bovine homologs) have been demonstrated to phosphorylate PECAM1.
The phosphorylation of KDR in response to shear flow is also observed for bovine KDR (FLK-1) in bovine endothelial cells (Chen et al. 1999 , Shay-Salit et al. 2002, and Jin et al. 2003). Shear flow causes KDR to cluster on the lumenal plasma membrane of bovine aortic endothelial cells (Chen et al. 1999) and associate with CDH5 (VE-cadherin) and CTNNB1 (beta-catenin) (Shay-Salit et al. 2002). The clustering may be the cause of the ligand-independent activation of KDR in response to shear flow.
Where:
  PECAM1:CDH5:KDR:FLT4:CTNNB1 = complex of PECAM1, CDH5, KDR, FLT4, CTNNB1
  p-Y713-PECAM1:CDH5:p-Y801,Y1054,Y1175-KDR:p-Y1063,Y1230-FLT4:CTNNB1 = complex of p-Y1063,Y1230-FLT4, p-Y713-PECAM1, CDH5, p-Y801,Y1054,Y1175-KDR, CTNNB1
  p-Y1063,Y1230-FLT4: with O4'-phospho-L-tyrosine at 1230, O4'-phospho-L-tyrosine at 1063
  p-Y713-PECAM1: with O4'-phospho-L-tyrosine at 713
  p-Y801,Y1054,Y1175-KDR: with O4'-phospho-L-tyrosine at 1054, O4'-phospho-L-tyrosine at 1175, O4'-phospho-L-tyrosine at 801
  p-Y420-FYN: with O4'-phospho-L-tyrosine at 420
Evidence (PubMed): 25800053, 12080144, 18710921, 10373445, 12893742, 16163360
Leads to: step 24

Step 24: PI3K binds p-Y801,Y1054,Y1175-KDR in p-Y713-PECAM1:CDH5:p-Y801,Y1054,Y1175-KDR:p-Y1063,Y1230-FLT4:CTNNB1
Reaction: p-Y713-PECAM1:CDH5:p-Y801,Y1054,Y1175-KDR:p-Y1063,Y1230-FLT4:CTNNB1 [plasma membrane] + PIK3CA,B,D:PIK3R2 [cytosol] => p-Y713-PECAM1:CDH5:PIK3CA,B,D:PIK3R2:p-Y801,Y1054,Y1175-KDR:p-Y1063,Y1230-FLT4:CTNNB1 [plasma membrane]
Phosphoinositol 3-kinase (PIK3CA,B,D:PIK3R2, abbreviated as PI3K) binds phosphorylated KDR (VEGFR2) through an interaction between PIK3R2 (p85) of PI3K and phosphorylated tyrosine-801 and tyrosine-1175 residues of KDR (inferred from mouse homologs). Both FLT4 (VEGFR3, a paralog of KDR) and KDR bind CDH5 (VE-cadherin) and are located in the same mechanosensory complex (Coon et al. 2015). FLT4 plays an overlapping role with KDR in activating PI3K by phosphorylation in response to shear stress (Coon et al. 2015).
Where:
  PIK3CA,B,D:PIK3R2 = any of PIK3CA:PIK3R2, PIK3CB:PIK3R2, PIK3CD:PIK3R2
  PIK3CA:PIK3R2 = complex of PIK3CA, PIK3R2
  PIK3CB:PIK3R2 = complex of PIK3CB, PIK3R2
  PIK3CD:PIK3R2 = complex of PIK3CD, PIK3R2
  p-Y713-PECAM1:CDH5:PIK3CA,B,D:PIK3R2:p-Y801,Y1054,Y1175-KDR:p-Y1063,Y1230-FLT4:CTNNB1 = complex of p-Y1063,Y1230-FLT4, p-Y713-PECAM1, CDH5, PIK3CA,B,D:PIK3R2:p-Y801,Y1054,Y1175-KDR, CTNNB1
  PIK3CA,B,D:PIK3R2:p-Y801,Y1054,Y1175-KDR = complex of p-Y801,Y1054,Y1175-KDR, PIK3CA,B,D:PIK3R2
Evidence (PubMed): 25800053
Leads to: step 25

Step 25: Phosphorylation of PI3K in p-Y713-PECAM1:CDH5:PIK3CA,B,D:PIK3R2:p-Y801,Y1054,Y1175-KDR:p-Y1063,Y1230-FLT4:CTNNB1
Reaction: p-Y713-PECAM1:CDH5:PIK3CA,B,D:PIK3R2:p-Y801,Y1054,Y1175-KDR:p-Y1063,Y1230-FLT4:CTNNB1 [plasma membrane] + ATP [cytosol] => ADP [cytosol] + p-Y713-PECAM1:CDH5:PIK3CA,B,D:p-Y464-PIK3R2:p-Y801,Y1054,Y1175-KDR:p-Y1063,Y1230-FLT4:CTNNB1 [plasma membrane]
After binding phosphorylated KDR (VEGFR2), phosphoinositol 3-kinase (PI3K, PIK3CA,B,D:PIK3R2) is phosphorylated on tyrosine-458 of the regulatory subunit PIK3R2 (p85) (inferred from mouse homologs). A SRC family kinase acts upstream of the phosphorylation of PI3K and may phosphorylate PI3K directly (inferred from mouse homologs).
Where:
  p-Y713-PECAM1:CDH5:PIK3CA,B,D:p-Y464-PIK3R2:p-Y801,Y1054,Y1175-KDR:p-Y1063,Y1230-FLT4:CTNNB1 = complex of p-Y1063,Y1230-FLT4, PIK3CA,B,D:p-Y464-PIK3R2:p-Y801,Y1054,Y1175-KDR, p-Y713-PECAM1, CDH5, CTNNB1
  PIK3CA,B,D:p-Y464-PIK3R2:p-Y801,Y1054,Y1175-KDR = complex of p-Y801,Y1054,Y1175-KDR, PIK3CA,B,D:p-Y464-PIK3R2
  PIK3CA,B,D:p-Y464-PIK3R2 = any of PIK3CA:p-Y464-PIK3R2, PIK3CB:p-Y464-PIK3R2, PIK3CD:p-Y464-PIK3R2
  PIK3CA:p-Y464-PIK3R2 = complex of p-Y464-PIK3R2, PIK3CA
  p-Y464-PIK3R2: with O4'-phospho-L-tyrosine at 464
  PIK3CB:p-Y464-PIK3R2 = complex of p-Y464-PIK3R2, PIK3CB
  PIK3CD:p-Y464-PIK3R2 = complex of p-Y464-PIK3R2, PIK3CD
Evidence (PubMed): 25800053
Leads to: step 26

Step 26: Phospho-PI3K in p-Y713-PECAM1:CDH5:PIK3CA,B,D:p-Y464-PIK3R2:p-Y801,Y1054,Y1175-KDR:p-Y1063,Y1230-FLT4:CTNNB1 phosphorylates phosphoinositol-4,5-bisphosphate to yield phosphoinositol-3,4,5-trisphosphate
Reaction: PIP2 [plasma membrane] + ATP [cytosol] => PIP3 [plasma membrane] + ADP [cytosol]
Enzyme or catalyst: p-Y713-PECAM1:CDH5:PIK3CA,B,D:p-Y464-PIK3R2:p-Y801,Y1054,Y1175-KDR:p-Y1063,Y1230-FLT4:CTNNB1 [plasma membrane], 1-phosphatidylinositol-4,5-bisphosphate 3-kinase activity (active unit: PIK3CA,B,D:p-Y464-PIK3R2) (EC 2.7.1.153)
Phosphorylated phosphatidylinositol 3-kinase (PI3K, PIK3CA,B,D:p-PIK3R2) associated with KDR during laminar shear stress phosphorylates phosphatidylinositol-4,5-bisphosphate to yield phosphatidylinositol-3,4,5-trisphosphate (inferred from mouse homologs).
Where:
  PIP2 = 1-phosphatidyl-1D-myo-inositol 4,5-bisphosphate(5-)
  PIP3 = 1-phosphatidyl-1D-myo-inositol 3,4,5-trisphosphate(7-)
Leads to: step 27

Step 27: AKT1 binds phosphoinositol-3,4,5-trisphosphate (PIP3)
Reaction: PIP3 [plasma membrane] + AKT1 [cytosol] => AKT1:PIP3 [plasma membrane]
The Pleckstrin Homology (PH) domain of AKT1 (PKB) binds phosphatidylinositol-3,4,5-trisphosphate at the plasma membrane (Thomas et al. 2002, inferred from the mouse homolog).
Where:
  AKT1:PIP3 = complex of PIP3, AKT1
Evidence (PubMed): 12176338
Leads to: step 29, step 28

Step 28: mTORC2 phosphorylates AKT1 on serine-473
Reaction: AKT1:PIP3 [plasma membrane] + ATP [cytosol] => p-S473-AKT1:PIP3 [plasma membrane] + ADP [cytosol]
Enzyme or catalyst: mTORC2:PIP3 [plasma membrane], protein serine/threonine kinase activity (active unit: mTOR) (EC 2.7.11.-)
Positive regulators: G-protein alpha (q/11) [plasma membrane]
Suppression of the RICTOR subunit of the mTORC2 complex blocks flow-induced phosphorylation of serine-473 of AKT1 (Jin et al. 2021). The mTORC2 complex has been shown to directly phosphorylate AKT1 (Sarbassov et al. 2005). mTORC2 is likely activated by PI3K signaling as PI3K activity is required for phosphorylation of serine-473 of AKT1 in response to shear flow stress (Jin et al. 2021). AKT1 phosphorylated on serine-308 and serine-473 is located at the plasma membrane at cell-cell junctions in endothelial cells experiencing unidirectional laminar shear stress, but it is perinuclear in cells experiencing disturbed flow (Melchior and Frangos 2014).
Where:
  p-S473-AKT1:PIP3 = complex of p-S473-AKT1, PIP3
  p-S473-AKT1: with O-phospho-L-serine at 473
  mTORC2:PIP3 = complex of RICTOR, PRR5, MAPKAP1:PIP3, mTOR, mLst8
  MAPKAP1:PIP3 = complex of MAPKAP1, PIP3
Evidence (PubMed): 23913776, 34499618, 15718470
Leads to: step 29

Step 29: p-T816-PKN2 phosphorylates AKT1 on serine-308
Reaction: p-S473-AKT1:PIP3 [plasma membrane] + ATP [cytosol] => p-T308,S473-AKT1:PIP3 [plasma membrane] + ADP [cytosol]
Enzyme or catalyst: p-T816-PKN2 [cytosol], protein tyrosine kinase activity (EC 2.7.10.2)
Suppression of PKN2 eliminates the phosphorylation of AKT1 on serine-308, indicating that PKN2 is probably the responsible kinase (Jin et al. 2021). Activity of PI3K, which produces phosphatidylinositol-3,4,5-trisphosphate, is not required for AKT1 phosphorylation on serine-308 (Jin et al. 2021). Phosphorylation of AKT1 on serine-473 by mTORC2 increases phosphorylation of serine-308 by PDPK1 (PDK1) (Sarbassov et al. 2005). AKT1 phosphorylated on serine-308 and serine-473 is located at the plasma membrane at cell-cell junctions in endothelial cells experiencing unidirectional laminar shear stress, but it is perinuclear in cells experiencing disturbed flow (Melchior and Frangos 2014).
Where:
  p-T308,S473-AKT1:PIP3 = complex of p-T308,S473-AKT1, PIP3
  p-T308,S473-AKT1: with O-phospho-L-threonine at 308, O-phospho-L-serine at 473
Evidence (PubMed): 23913776, 34499618, 15718470
Leads to: step 30

Step 30: Phospho-AKT1 phosphorylates NOS3 (eNOS) on serine-1177
Reaction: palmitoylated, myristoylated eNOS dimer [plasma membrane] + 2 ATP [cytosol] => 2 ADP [cytosol] + p-S1177-eNOS dimer [plasma membrane]
Enzyme or catalyst: p-T308,S473-AKT1:PIP3 [plasma membrane], protein serine kinase activity (active unit: p-T308,S473-AKT1) (EC 2.7.11.1)
Phosphorylated AKT1 phosphorylates serine-1117 of NOS3 (eNOS) (Dimmeler et al. 1999, Jin et al. 2021, inferred from bovine homologs in Fulton et al. 1999) in response to laminar shear stress (Jin et al. 2021). Knockdown of AKT1 reduced phosphorylation of serine-1117 but not serine-1179 of NOS3, as serine-1179 is phosphorylated by PKN2 (Jin et al. 2021).
Where:
  p-S1177-eNOS dimer = complex of 2 ferroheme, 2 FAD(3-), 2 2xPalmC-MyrG-p-S1177-NOS3, 2 FMN, 2 BH4, Zn2+
  2xPalmC-MyrG-p-S1177-NOS3: with O-phospho-L-serine at 1177, S-palmitoyl-L-cysteine at 15, S-palmitoyl-L-cysteine at 26, N-myristoylglycine at 2
Evidence (PubMed): 34499618, 10376603, 10376602
Leads to: step 31

Step 31: p-T816-PKN2 phosphorylates NOS3 (eNOS) on serine-1179
Reaction: p-S1177-eNOS dimer [plasma membrane] + 2 ATP [cytosol] => 2 ADP [cytosol] + p-S1177,S1179-eNOS dimer [plasma membrane]
Enzyme or catalyst: p-T816-PKN2 [cytosol], protein serine kinase activity (EC 2.7.11.1)
Phosphorylated PKN2 phosphorylates NOS3 (eNOS) on serine-1179 in endothelial cells in response to laminar shear flow (Jin et al. 2021).
Where:
  p-S1177,S1179-eNOS dimer = complex of 2 ferroheme, 2 FAD(3-), 2 FMN, 2 BH4, 2 2xPalmC-MyrG-p-S1177,S1179-NOS3, Zn2+
  2xPalmC-MyrG-p-S1177,S1179-NOS3: with O-phospho-L-serine at 1177, S-palmitoyl-L-cysteine at 15, S-palmitoyl-L-cysteine at 26, N-myristoylglycine at 2, O-phospho-L-serine at 1179
Evidence (PubMed): 34499618

Members (69): ADCY1, ADCY2, ADCY3, ADCY4, ADCY5, ADCY6, ADCY7, ADCY8, ADCY9, ADM, AKT1, CALCRL, CALM1, CAPN2, CAPNS1, CAPNS2, CDH5, CTNNB1, FLT4, FYN, GNA11, GNAQ, GNAS, GNB1, GNB2, GNB3, GNB4, GNB5, GNG10, GNG11, GNG12, GNG13, GNG2, GNG3, GNG4, GNG5, GNG7, GNG8, GNGT1, GNGT2, KDR, MAPKAP1, MLST8, MMP14, MTOR, NOS3, P2RY2, PANX1, PDPK1, PECAM1, PIEZO1, PIK3CA, PIK3CB, PIK3CD, PIK3R2, PKN2, PRKACA, PRKACB, PRKACG, PRKAR1A, PRKAR1B, PRKAR2A, PRKAR2B, PRR5, RAMP2, RICTOR, TLN1, TRPV4, VCL

Name of the pathway: High laminar flow shear stress activates signaling by PIEZO1 and PECAM1:CDH5:KDR in endothelial cells
Reactome R-HSA-9856530; GO: vascular endothelial cell response to laminar fluid shear stress (GO:0097700)

Part of: Response of endothelial cells to shear stress

Laminar shear stress produced by high fluid flow across endothelial cells causes the cells to produce vasodilatory nitric oxide (NO) and to elongate from polygonal to ellipsoid such that their long axes become parallel with direction of the flow (Nerem et al. 1981, Dewey et al. 1981, reviewed in Tamargo et al. 2023). Nitric oxide produced by endothelial cells modulates soluble guanylyl cyclase and cGMP-dependent kinase in surrounding smooth muscle cells to cause vasodilation (reviewed in Feletou et al. 2008, 2012). By optimizing blood flow without inflammation, the response to laminar shear stress is atheroprotective.
Laminar shear stress on endothelial cells is detected by the glycocalyx, caveolae, cilia, the mechanosensitive ion channel PIEZO1 located on the apex of the cell, and the PECAM1:CDH5:KDR (PECAM1:VE-cadherin:VEGFR2) complex located on the lateral surfaces between adjacent cells (reviewed in Tanaka et al. 2021). The active molecular components, mechanisms of activation, and downstream events related to the glycocalyx, caveolae, and cilia are incompletely characterized so the annotation here focuses more on PIEZO1 and the PECAM1:CDH5:KDR complex.
The force of the flow on the membrane of the endothelial cell activates the mechanosensitive ion channel PIEZO1 and, indirectly, the ion channel TRPV4 to transport cations, notably calcium, from the extracellular region to the cytosol (reviewed in Li et al. 2014, Ranade et al. 2014, Fang et al. 2021, Xiao et al. 2023). Cytosolic calcium activates the protease complex Calpain2 to cleave the cytoskeletal proteins TALIN1 and VINCULIN, resulting in changes to the cytoskeleton that alter the shape of the endothelial cell (Miyazaki et al. 2007).
Flow-sensitive potassium channels (which may include Kir2.1 and TREK1) and chloride channels (which may include LRRC8A) are also observed to open, however their mechanisms of activation and downstream events are incompletely characterized (reviewed in Tanaka et al. 2021).
Cytosolic calcium activates Pannexin channels to release ATP (Wang et al. 2016), which binds the P2RY2 (P2Y2) receptor on the cell surface in an autocrine and paracrine manner and thereby activates Galpha(q/11)-PI3K-AKT1 signaling. Both signaling by P2RY2 and signaling by a mechanosensitive complex containing PECAM1 and KDR (VEGFR2) (inferred from mouse homologs in Tzima et al. 2005) produce phosphatidylinositol 3,4,5-trisphosphate (PIP3), which binds AKT1 and enhances the phosphorylation of AKT1 on serine-475 by the mTORC2 complex.
Through a PI3K-independent mechanism, P2RY2 signaling and cytosolic calcium activate the kinase PDPK1, which phosphorylates the kinase PKN2 (PRK2) (Jin et al. 2021). Phospho-PKN2 then phosphorylates AKT1 on threonine-308 (Jin et al. 2021). Phospho-T308,S475-AKT1 phosphorylates serine-1177 of NOS3 (eNOS) while phospho-PKN2 also phosphorylates serine-1179 of NOS3 (Jin et al. 2021), causing increased nitric oxide production (reviewed in Cabou and Martinez 2022).
Laminar shear stress increases secretion of Adrenomedullin (ADM), a vasodilator, by endothelial cells through an uncharacterized mechanism (Iring et al. 2019). ADM binds the AM1 receptor and signals through G-alpha(s), adenylate cyclase, and resultant cAMP to activate protein kinase A (PKA) to phosphorylate serine-633 of NOS3, further increasing nitric oxide production (Iring et al. 2019).
The sphingosine 1-phosphate receptor S1PR1, which couples to Galpha(i1) and Galpha(i3), contributes in a ligand-independent manner to activation of AKT and NOS3, however the intermediate steps are incompletely characterized (reviewed in Tanaka et al. 2021). Other GPCRs such as GPR68 also become activated, possibly through flow-induced deformation of the extracellular domain (reviewed in Tanaka et al. 2021).
Evidence (PubMed): 37225873, 7278195, 18508506, 37595342, 24958852, 27797339, 25119035, 33422128, 7278196, 17596297, 33543538, 35682562, 21895549